Reactions with no subsystem in an unnamed organism (part 6 of 6)
Subsystem of m_156_03182016 (BioModels MODEL2204300002), a genome-scale metabolic model of an unnamed organism. It holds 966 reactions and 404 genes.

reaction | equation | compartment | EC | gene rule | PMID
NMNAT: Nicotinamide-nucleotide adenylyltransferase | ATP + H+ + NMN => Nicotinamide adenine dinucleotide + Diphosphate | cytosol | 2.7.7.1, 2.7.7.18 | - | -
NADH4: NADH dehydrogenase  Menaquinone 7  no proton | H+ + Nicotinamide adenine dinucleotide - reduced + Menaquinone 7 => Nicotinamide adenine dinucleotide + Menaquinol 7 | cytosol | - | PROKKA_00222 | -
NADH5: NADH dehydrogenase (ubiquinone-8 ) | H+ + Nicotinamide adenine dinucleotide - reduced + Ubiquinone-8 => Nicotinamide adenine dinucleotide + Ubiquinol-8 | cytosol | - | PROKKA_00222 | -
NADK: NAD kinase | ATP + Nicotinamide adenine dinucleotide => ADP + H+ + Nicotinamide adenine dinucleotide phosphate | cytosol | 2.7.1.23 | PROKKA_01681 | -
NADPHQR | H+ + Nicotinamide adenine dinucleotide phosphate - reduced + Menaquinone 6 => Nicotinamide adenine dinucleotide phosphate + Menaquinol 6 | cytosol | - | PROKKA_00611 | -
NADPHQR2: NADPH Quinone Reductase (Ubiquinone-8) | H+ + Nicotinamide adenine dinucleotide phosphate - reduced + Ubiquinone-8 => Nicotinamide adenine dinucleotide phosphate + Ubiquinol-8 | cytosol | - | PROKKA_00611 or PROKKA_01593 | -
NDPK1: Nucleoside-diphosphate kinase (ATP:GDP) | ATP + GDP <=> ADP + GTP | cytosol | 2.7.4.6 | PROKKA_01417 | -
NNAM: Nicotinamidase | H2O + Nicotinamide => Nicotinate + Ammonium | cytosol | 3.5.1.19 | PROKKA_01542 | -
NODOx: Nitric oxide dioxygenase | Nicotinamide adenine dinucleotide - reduced + 2 Nitric oxide + 2 O2 => H+ + Nicotinamide adenine dinucleotide + 2 Nitrate | cytosol | 1.14.12.17 | PROKKA_01709 | -
NODOy: Nitric oxide dioxygenase | Nicotinamide adenine dinucleotide phosphate - reduced + 2 Nitric oxide + 2 O2 => H+ + Nicotinamide adenine dinucleotide phosphate + 2 Nitrate | cytosol | 1.14.12.17 | PROKKA_01709 | -
NTD4: 5'-nucleotidase (CMP) | CMP + H2O => Cytidine + Phosphate | cytosol | 3.1.3.5, 3.1.3.91 | PROKKA_02102 | -
CYTDH: Cytidine hydrolase | Cytidine + H2O => Cytosine + D-Ribose | cytosol | 3.2.2.3, 3.2.2.8 | - | -
CSND: Cytosine deaminase | Cytosine + H+ + H2O => Ammonium + Uracil | cytosol | 3.5.4.1 | PROKKA_00470 | -
RBK: Ribokinase | ATP + D-Ribose => ADP + H+ + Alpha-D-Ribose 5-phosphate | cytosol | 2.7.1.15 | - | -
R5PP: Ribose 5-phosphate phosphatase | H2O + Alpha-D-Ribose 5-phosphate => Phosphate + D-Ribose | cytosol | - | PROKKA_00218 | -
NTD7: 5'-nucleotidase (AMP) | AMP + H2O => Adenosine + Phosphate | cytosol | 3.1.3.5 | PROKKA_02102 | -
NTP1: Nucleoside-triphosphatase (ATP) | ATP + H2O => ADP + H+ + Phosphate | cytosol | 3.6.1.15, 3.6.1.3, 3.6.1.5 | PROKKA_00263 or PROKKA_00986 or PROKKA_01283 | -
NTP3: Nucleoside-triphosphatase (GTP) | GTP + H2O => GDP + H+ + Phosphate | cytosol | 3.6.1.15, 3.6.1.5, 3.6.5.1 | PROKKA_00986 | -
NTPP2: Nucleoside triphosphate pyrophosphorylase (gtp) | GTP + H2O => GMP + H+ + Diphosphate | cytosol | 3.6.1.-, 3.6.1.8, 3.6.1.9 | PROKKA_00228 or PROKKA_00864 | -
NTPP6: Nucleoside triphosphate pyrophosphorylase (atp) | ATP + H2O => AMP + H+ + Diphosphate | cytosol | 3.6.1.8, 3.6.1.9 | PROKKA_00228 | -
NTPTP2: Nucleoside triphosphate tripolyhydrolase | GTP + H2O => Guanosine + Inorganic triphosphate | cytosol | - | PROKKA_00095 | -
OMPDC: Orotidine-5'-phosphate decarboxylase | H+ + Orotidine 5'-phosphate => CO2 + UMP | cytosol | 4.1.1.23 | PROKKA_01303 | -
PGLYCP: Phosphoglycolate phosphatase | 2-Phosphoglycolate + H2O => Glycolate + Phosphate | cytosol | 3.1.3.18 | PROKKA_01762 | -
PGPP141pp: Phosphatidylglycerol phosphate phosphatase (periplasm, n-C14:1) | H2O + Phosphatidylglycerophosphate (ditetradec-7-enoyl, n-C14:1) => Phosphatidylglycerol (ditetradec-7-enoyl, n-C14:1) + Phosphate | periplasm | - | - | -
CLPNS141pp: Cardiolipin synthase (periplasmic, n-C14:1) | 2 Phosphatidylglycerol (ditetradec-7-enoyl, n-C14:1) <=> Cardiolipin (tetratetradec-7-enoyl, n-C14:1) + Glycerol | periplasm | - | PROKKA_00404 | -
CLPNH141pp: Cardiolipin hydrolase (periplasm, n-C14:1) | Cardiolipin (tetratetradec-7-enoyl, n-C14:1) + H2O => H+ + 1,2-ditetradec-7-enoyl-sn-glycerol 3-phosphate + Phosphatidylglycerol (ditetradec-7-enoyl, n-C14:1) | periplasm | - | - | -
PAPA141pp: Phosphatidate phosphatase (periplasmic, n-C14:1) | H2O + 1,2-ditetradec-7-enoyl-sn-glycerol 3-phosphate => 1,2-Diacyl-sn-glycerol (ditetradec-7-enoyl, n-C14:1) + Phosphate | periplasm | - | - | -
PLIPA1G141pp: Phospholipase A1 (phosphatidylglycerol, n-C14:1) (periplasm) | H2O + Phosphatidylglycerol (ditetradec-7-enoyl, n-C14:1) => 2-Acyl-sn-glycero-3-phosphoglycerol (n-C14:1) + H+ + Tetradecenoate (n-C14:1) | periplasm | - | - | -
CLPNS120pp: Cardiolipin synthase (periplasmic, n-C12:0) | 2 Phosphatidylglycerol (didodecanoyl, n-C12:0) <=> Cardiolipin (tetradodecanoyl, n-C12:0) + Glycerol | periplasm | - | PROKKA_00404 | -
CLPNH120pp: Cardiolipin hydrolase (periplasm, n-C12:0) | Cardiolipin (tetradodecanoyl, n-C12:0) + H2O => H+ + 1,2-didodecanoyl-sn-glycerol 3-phosphate + Phosphatidylglycerol (didodecanoyl, n-C12:0) | periplasm | - | - | -
PAPA120pp: Phosphatidate phosphatase (periplasmic, n-C12:0) | H2O + 1,2-didodecanoyl-sn-glycerol 3-phosphate => 1,2-Diacyl-sn-glycerol (didodecanoyl, n-C12:0) + Phosphate | periplasm | - | - | -
CLPNS140pp: Cardiolipin synthase (periplasmic, n-C14:0) | 2 Phosphatidylglycerol (ditetradecanoyl, n-C14:0) <=> Cardiolipin (tetratetradecanoyl, n-C14:0) + Glycerol | periplasm | - | PROKKA_00404 | -
CLPNH140pp: Cardiolipin hydrolase (periplasm, n-C14:0) | Cardiolipin (tetratetradecanoyl, n-C14:0) + H2O => H+ + 1,2-ditetradecanoyl-sn-glycerol 3-phosphate + Phosphatidylglycerol (ditetradecanoyl, n-C14:0) | periplasm | - | - | -
PLIPA2A140pp: Phospholipase A2 (phosphatidate, n-C14:0) (periplasm) | H2O + 1,2-ditetradecanoyl-sn-glycerol 3-phosphate => 1-tetradecanoyl-sn-glycerol 3-phosphate + H+ + Tetradecanoate (n-C14:0) | periplasm | 3.1.1.4 | - | -
LPLIPAL1A140pp: Lysophospholipase L1 (2-acylglycerophosphotidate, n-C14:0) (periplasm) | 1-tetradecanoyl-sn-glycerol 3-phosphate + H2O => Glycerol 3-phosphate + H+ + Tetradecanoate (n-C14:0) | periplasm | 3.1.1.5 | - | -
CLPNS160pp: Cardiolipin synthase (periplasmic, n-C16:0) | 2 Phosphatidylglycerol (dihexadecanoyl, n-C16:0) <=> Cardiolipin (tetrahexadecanoyl, n-C16:0) + Glycerol | periplasm | - | PROKKA_00404 | -
CLPNH160pp: Cardiolipin hydrolase (periplasm, n-C16:0) | Cardiolipin (tetrahexadecanoyl, n-C16:0) + H2O => H+ + 1,2-dihexadecanoyl-sn-glycerol 3-phosphate + Phosphatidylglycerol (dihexadecanoyl, n-C16:0) | periplasm | - | - | -
PAPA160pp: Phosphatidate phosphatase (periplasmic, n-C16:0) | H2O + 1,2-dihexadecanoyl-sn-glycerol 3-phosphate => 1,2-Diacyl-sn-glycerol (dihexadecanoyl, n-C16:0) + Phosphate | periplasm | 3.1.3.4 | - | -
PLIPA2A160pp: Phospholipase A2 (phosphatidate, n-C16:0) (periplasm) | H2O + 1,2-dihexadecanoyl-sn-glycerol 3-phosphate => 1-hexadecanoyl-sn-glycerol 3-phosphate + H+ + Hexadecanoate (n-C16:0) | periplasm | 3.1.1.4 | - | -
LPLIPAL1A160pp: Lysophospholipase L1 (2-acylglycerophosphotidate, n-C16:0) (periplasm) | 1-hexadecanoyl-sn-glycerol 3-phosphate + H2O => Glycerol 3-phosphate + H+ + Hexadecanoate (n-C16:0) | periplasm | 3.1.1.5 | - | -
CLPNS161pp: Cardiolipin synthase (periplasmic, n-C16:1) | 2 Phosphatidylglycerol (dihexadec-9-enoyl, n-C16:1) <=> Cardiolipin (tetrahexadec-9-enoyl, n-C16:1) + Glycerol | periplasm | - | PROKKA_00404 | -
CLPNH161pp: Cardiolipin hydrolase (periplasm, n-C16:1) | Cardiolipin (tetrahexadec-9-enoyl, n-C16:1) + H2O => H+ + 1,2-dihexadec-9-enoyl-sn-glycerol 3-phosphate + Phosphatidylglycerol (dihexadec-9-enoyl, n-C16:1) | periplasm | - | - | -
PAPA161pp: Phosphatidate phosphatase (periplasmic, n-C16:1) | H2O + 1,2-dihexadec-9-enoyl-sn-glycerol 3-phosphate => 1,2-Diacyl-sn-glycerol (dihexadec-9-enoyl, n-C16:1) + Phosphate | periplasm | - | - | -
PLIPA2A161pp: Phospholipase A2 (phosphatidate, n-C16:1) (periplasm) | H2O + 1,2-dihexadec-9-enoyl-sn-glycerol 3-phosphate => 1-hexadec-9-enoyl-sn-glycerol 3-phosphate + H+ + Hexadecenoate (n-C16:1) | periplasm | - | - | -
LPLIPAL1A161pp: Lysophospholipase L1 (2-acylglycerophosphotidate, n-C16:1) (periplasm) | 1-hexadec-9-enoyl-sn-glycerol 3-phosphate + H2O => Glycerol 3-phosphate + H+ + Hexadecenoate (n-C16:1) | periplasm | - | - | -
CLPNS180pp: Cardiolipin synthase (periplasmic, n-C18:0) | 2 Phosphatidylglycerol (dioctadecanoyl, n-C18:0) <=> Cardiolipin (tetraoctadecanoyl, n-C18:0) + Glycerol | periplasm | - | PROKKA_00404 | -
CLPNH180pp: Cardiolipin hydrolase (periplasm, n-C18:0) | Cardiolipin (tetraoctadecanoyl, n-C18:0) + H2O => H+ + 1,2-dioctadecanoyl-sn-glycerol 3-phosphate + Phosphatidylglycerol (dioctadecanoyl, n-C18:0) | periplasm | - | - | -
PAPA180pp: Phosphatidate phosphatase (periplasmic, n-C18:0) | H2O + 1,2-dioctadecanoyl-sn-glycerol 3-phosphate => 1,2-Diacyl-sn-glycerol (dioctadecanoyl, n-C18:0) + Phosphate | periplasm | - | - | -
PLIPA2A180pp: Phospholipase A2 (phosphatidate, n-C18:0) (periplasm) | H2O + 1,2-dioctadecanoyl-sn-glycerol 3-phosphate => 1-octadecanoyl-sn-glycerol 3-phosphate + H+ + Octadecanoate (n-C18:0) | periplasm | 3.1.1.4 | - | -
LPLIPAL1A180pp: Lysophospholipase L1 (2-acylglycerophosphotidate, n-C18:0) (periplasm) | 1-octadecanoyl-sn-glycerol 3-phosphate + H2O => Glycerol 3-phosphate + H+ + Octadecanoate (n-C18:0) | periplasm | 3.1.1.5 | - | -
CLPNS181pp: Cardiolipin synthase (periplasmic, n-C18:1) | 2 Phosphatidylglycerol (dioctadec-11-enoyl, n-C18:1) <=> Cardiolipin (tetraoctadec-11-enoyl, n-C18:1) + Glycerol | periplasm | - | PROKKA_00404 | -
CLPNH181pp: Cardiolipin hydrolase (periplasm, n-C18:1) | Cardiolipin (tetraoctadec-11-enoyl, n-C18:1) + H2O => H+ + 1,2-dioctadec-11-enoyl-sn-glycerol 3-phosphate + Phosphatidylglycerol (dioctadec-11-enoyl, n-C18:1) | periplasm | - | - | -
PAPA181pp: Phosphatidate phosphatase (periplasmic, n-C18:1) | H2O + 1,2-dioctadec-11-enoyl-sn-glycerol 3-phosphate => 1,2-Diacyl-sn-glycerol (dioctadec-11-enoyl, n-C18:1) + Phosphate | periplasm | - | - | -
PGPP160pp: Phosphatidylglycerol phosphate phosphatase (periplasm, n-C16:0) | H2O + Phosphatidylglycerophosphate (dihexadecanoyl, n-C16:0) => Phosphatidylglycerol (dihexadecanoyl, n-C16:0) + Phosphate | periplasm | 3.1.3.27 | - | -
PLIPA1E120pp: Phospholipase A1 (phosphatidylethanolamine, n-C12:0) (periplasm) | H2O + Phosphatidylethanolamine (didodecanoyl, n-C12:0) => 2-Acyl-sn-glycero-3-phosphoethanolamine (n-C12:0) + Dodecanoate (n-C12:0) + H+ | periplasm | - | - | -
PLIPA1E140pp: Phospholipase A1 (phosphatidylethanolamine, n-C14:0) (periplasm) | H2O + Phosphatidylethanolamine (ditetradecanoyl, n-C14:0) => 2-Acyl-sn-glycero-3-phosphoethanolamine (n-C14:0) + H+ + Tetradecanoate (n-C14:0) | periplasm | - | - | -
PLIPA1E141pp: Phospholipase A1 (phosphatidylethanolamine, n-C14:1) (periplasm) | H2O + Phosphatidylethanolamine (ditetradec-7-enoyl, n-C14:1) => 2-Acyl-sn-glycero-3-phosphoethanolamine (n-C14:1) + H+ + Tetradecenoate (n-C14:1) | periplasm | - | - | -
PLIPA1E160pp: Phospholipase A1 (phosphatidylethanolamine, n-C16:0) (periplasm) | H2O + Phosphatidylethanolamine (dihexadecanoyl, n-C16:0) => 2-Acyl-sn-glycero-3-phosphoethanolamine (n-C16:0) + H+ + Hexadecanoate (n-C16:0) | periplasm | 3.1.1.32 | - | -
PLIPA1E180pp: Phospholipase A1 (phosphatidylethanolamine, n-C18:0) (periplasm) | H2O + Phosphatidylethanolamine (dioctadecanoyl, n-C18:0) => 2-Acyl-sn-glycero-3-phosphoethanolamine (n-C18:0) + H+ + Octadecanoate (n-C18:0) | periplasm | 3.1.1.32 | - | -
PLIPA2E181pp: Phospholipase A2 (phosphatidylethanolamine, n-C18:1) (periplasm) | H2O + Phosphatidylethanolamine (dioctadec-11-enoyl, n-C18:1) => 1-Acyl-sn-glycero-3-phosphoethanolamine (n-C18:1) + H+ + Octadecenoate (n-C18:1) | periplasm | - | - | -
LPLIPAL1E181pp: Lysophospholipase L1 (2-acylglycerophosphoethanolamine, n-C18:1) (periplasm) | 1-Acyl-sn-glycero-3-phosphoethanolamine (n-C18:1) + H2O => Sn-Glycero-3-phosphoethanolamine + H+ + Octadecenoate (n-C18:1) | periplasm | - | - | -
PPA: Inorganic diphosphatase | H2O + Diphosphate => H+ + 2 Phosphate | cytosol | 3.6.1.1 | PROKKA_00228 or PROKKA_00309 or PROKKA_00525 | -
PPK2r: Polyphosphate kinase | ATP + Diphosphate => ADP + Inorganic triphosphate | cytosol | - | PROKKA_00757 or PROKKA_02018 | -
PPKr: Polyphosphate kinase | ATP + Phosphate => ADP + Diphosphate | cytosol | - | PROKKA_00757 | -
PSP_L: Phosphoserine phosphatase (L-serine) | H2O + O-Phospho-L-serine => Phosphate + L-Serine | cytosol | 3.1.3.3 | PROKKA_01705 | -
QRr | H+ + Nicotinamide adenine dinucleotide phosphate - reduced + Ubiquinone => Nicotinamide adenine dinucleotide phosphate + Ubiquinol | cytosol | - | PROKKA_01845 | -
RAFH: Raffinose hydrolyzing enzyme | H2O + Raffinose => D-Fructose + Melibiose | cytosol | 3.2.1.26 | PROKKA_02000 | -
SADT2: Sulfate adenyltransferase | ATP + GTP + H2O + Sulfate => Adenosine 5'-phosphosulfate + GDP + Phosphate + Diphosphate | cytosol | 2.7.7.4 | PROKKA_01968 | -
ADSK: Adenylyl-sulfate kinase | Adenosine 5'-phosphosulfate + ATP => ADP + H+ + 3'-Phosphoadenylyl sulfate | cytosol | 2.7.1.25 | PROKKA_00159 | -
SALCHS4FER1: Salmochelin S4 Fe III reduction Fe III unloading | Flavin adenine dinucleotide reduced + 2 Salmochelin-S4-Fe-III => Flavin adenine dinucleotide oxidized + 2 Fe2+ + 2 H+ + 2 Salmochelin-S4 | cytosol | - | - | -
SBTD_D2: D sorbitol dehydrogenase  D fructose producing | Nicotinamide adenine dinucleotide + D-Sorbitol => D-Fructose + H+ + Nicotinamide adenine dinucleotide - reduced | cytosol | 1.1.1.14, 1.1.1.15 | PROKKA_02229 | -
SDPDS: Succinyl-diaminopimelate desuccinylase | H2O + N-Succinyl-LL-2,6-diaminoheptanedioate => LL-2,6-Diaminoheptanedioate + Succinate | cytosol | 3.5.1.18 | PROKKA_00883 or PROKKA_01250 | -
DAPE: Diaminopimelate epimerase | LL-2,6-Diaminoheptanedioate <=> Meso-2,6-Diaminoheptanedioate | cytosol | 5.1.1.7 | PROKKA_00035 | -
DAPDC: Diaminopimelate decarboxylase | Meso-2,6-Diaminoheptanedioate + H+ => CO2 + L-Lysine | cytosol | 4.1.1.20 | PROKKA_01583 | -
SERD_D: D-serine deaminase | D-Serine => Ammonium + Pyruvate | cytosol | 4.3.1.18 | PROKKA_01977 | -
SUCR: Sucrose hydrolyzing enzyme | H2O + Sucrose => D-Fructose + D-Glucose | cytosol | 2.4.1.10, 2.4.1.4, 2.4.1.9 | PROKKA_00801 or PROKKA_02000 | -
TRE6PH: Trehalose-6-phosphate hydrolase | H2O + Alpha,alpha'-Trehalose 6-phosphate => D-Glucose 6-phosphate + D-Glucose | cytosol | 3.2.1.122, 3.2.1.93 | PROKKA_00409 or PROKKA_00801 | -
TREH: Alpha,alpha-trehalase | H2O + Trehalose => 2 D-Glucose | cytosol | 3.2.1.28 | - | -
EX_h2o_e: H2O exchange | H2O <=> | extracellular space | - | - | -
EX_h_e: H+ exchange | H+ <=> | extracellular space | - | - | -
EX_2pglyc_e: 2 Phosphoglycolate exchange | 2-Phosphoglycolate <=> | extracellular space | - | - | -
EX_leu__L_e: L-Leucine exchange | L-Leucine <=> | extracellular space | - | - | -
EX_3hoxpac_e: 3 hydroxy phenylacetic acid exhcnage | 3 Hydroxyphenylacetic acid <=> | extracellular space | - | - | -
EX_3oxoadp_e: EX 3oxoadp LPAREN e RPAREN | 3-Oxoadipate <=> | extracellular space | - | - | -
EX_ala__L_e: L-Alanine exchange | L-Alanine <=> | extracellular space | - | - | -
EX_cl_e: Chloride exchange | Chloride <=> | extracellular space | - | - | -
EX_LalaDgluMdapDala_e: L-alanine-D-glutamate-meso-2,6-diaminoheptanedioate-D-alanine exchange | L-alanine-D-glutamate-meso-2,6-diaminoheptanedioate-D-alanine <=> | extracellular space | - | - | -
EX_dextrin_e: Dextrin exchange | Dextrin <=> | extracellular space | - | - | -
EX_arab__L_e: L-Arabinose exchange | L-Arabinose <=> | extracellular space | - | - | -
EX_abt__L_e: L Arabinitol exchange | L Arabinitol <=> | extracellular space | - | - | -
EX_acald_e: Acetaldehyde exchange | Acetaldehyde <=> | extracellular space | - | - | -
EX_acgam_e: N-Acetyl-D-glucosamine exchange | N-Acetyl-D-glucosamine <=> | extracellular space | - | - | -
EX_chol_e: Choline exchange | Choline <=> | extracellular space | - | - | -
EX_acmana_e: N-Acetyl-D-mannosamine exchange | N-Acetyl-D-mannosamine <=> | extracellular space | - | - | -
EX_pi_e: Phosphate exchange | Phosphate <=> | extracellular space | - | - | -
EX_actn__R_e: EX actn R LPAREN e RPAREN | R Acetoin <=> | extracellular space | - | - | -
EX_acysbmn_e: EX acysbmn LPAREN e RPAREN | Acetyl-cystine-bimane <=> | extracellular space | - | - | -
EX_nh4_e: Ammonia exchange | Ammonium <=> | extracellular space | - | - | -
EX_ade_e: Adenine exchange | Adenine <=> | extracellular space | - | - | -
EX_akg_e: 2-Oxoglutarate exchange | 2-Oxoglutarate <=> | extracellular space | - | - | -
EX_mal__L_e: L-Malate exchange | L-Malate <=> | extracellular space | - | - | -
EX_asn__L_e: L-Asparagine exchange | L-Asparagine <=> | extracellular space | - | - | -
EX_ala__D_e: D-Alanine exchange | D-Alanine <=> | extracellular space | - | - | -
EX_gln__L_e: L-Glutamine exchange | L-Glutamine <=> | extracellular space | - | - | -
EX_gly_e: Glycine exchange | Glycine <=> | extracellular space | - | - | -
EX_ser__L_e: L-Serine exchange | L-Serine <=> | extracellular space | - | - | -
EX_thr__L_e: L-Threonine exchange | L-Threonine <=> | extracellular space | - | - | -
EX_arg__L_e: L-Arginine exchange | L-Arginine <=> | extracellular space | - | - | -
EX_cgly_e: Cys-Gly exchange | Cys-Gly <=> | extracellular space | - | - | -
EX_malt_e: Maltose exchange | Maltose <=> | extracellular space | - | - | -
EX_malttr_e: Maltotriose exchange | Maltotriose <=> | extracellular space | - | - | -
EX_anhgm_e: N-Acetyl-D-glucosamine(anhydrous)N-Acetylmuramic acid exchange | N-Acetyl-D-glucosamine(anhydrous)N-Acetylmuramic acid <=> | extracellular space | - | - | -
EX_fe3_e: Fe3+ exchange | Fe3+ <=> | extracellular space | - | - | -
EX_lys__L_e: L-Lysine exchange | L-Lysine <=> | extracellular space | - | - | -
EX_orn_e: Ornithine exchange | Ornithine <=> | extracellular space | - | - | -
EX_asp__L_e: L-Aspartate exchange | L-Aspartate <=> | extracellular space | - | - | -
EX_phe__L_e: L-Phenylalanine exchange | L-Phenylalanine <=> | extracellular space | - | - | -
EX_k_e: K+ exchange | Potassium <=> | extracellular space | - | - | -
EX_pro__L_e: L-Proline exchange | L-Proline <=> | extracellular space | - | - | -
EX_ala_B_e: Beta-Alanine exchange | Beta-Alanine <=> | extracellular space | - | - | -
EX_cellb_e: Cellobiose exchange | Cellobiose <=> | extracellular space | - | - | -
EX_madg_e: Alpha Methyl D glucoside exchange | Alpha Methyl D glucoside <=> | extracellular space | - | - | -
EX_mbdg_e: Beta Methylglucoside exchange | Beta Methylglucoside <=> | extracellular space | - | - | -
EX_bmn_e: EX bmn LPAREN e RPAREN | Bimane <=> | extracellular space | - | - | -
EX_buts_e: Butanesulfonate exchange | Butanesulfonate <=> | extracellular space | - | - | -
EX_but_e: Butyrate (n-C4:0) exchange | Butyrate (n-C4:0) <=> | extracellular space | - | - | -
EX_ca2_e: Calcium exchange | Calcium <=> | extracellular space | 3.6.3.8 | - | -
EX_cit_e: Citrate exchange | Citrate <=> | extracellular space | - | - | -
EX_mg2_e: Mg exchange | Magnesium <=> | extracellular space | - | - | -
EX_mn2_e: Mn2+ exchange | Mn2+ <=> | extracellular space | - | - | -
EX_cobalt2_e: Co2+ exchange | Co2+ <=> | extracellular space | - | - | -
EX_zn2_e: Zinc exchange | Zinc <=> | extracellular space | - | - | -
EX_succ_e: Succinate exchange | Succinate <=> | extracellular space | - | - | -
EX_co2_e: CO2 exchange | CO2 <=> | extracellular space | - | - | -
EX_cu2_e: Cu2+ exchange | Cu2+ <=> | extracellular space | - | - | -
EX_o2_e: O2 exchange | O2 <=> | extracellular space | - | - | -
EX_glu__L_e: L-Glutamate exchange | L-Glutamate <=> | extracellular space | - | - | -
EX_dca_e: Decanoate (n-C10:0) exchange | Decanoate (n-C10:0) <=> | extracellular space | - | - | -
EX_dha_e: Dihydroxyacetone exchange | Dihydroxyacetone <=> | extracellular space | - | - | -
EX_lac__D_e: D-lactate exchange | D-Lactate <=> | extracellular space | - | - | -
EX_ser__D_e: D-Serine exchange | D-Serine <=> | extracellular space | - | - | -
EX_galur_e: D-Galacturonate exchange | D-Galacturonate <=> | extracellular space | - | - | -
EX_eths_e: Ethanesulfonate exchange | Ethanesulfonate <=> | extracellular space | - | - | -
EX_fe2_e: Fe2+ exchange | Fe2+ <=> | extracellular space | - | - | -
EX_enter_e: Enterochelin exchange | Enterochelin <=> | extracellular space | - | - | -
EX_feenter_e: Fe-enterobactin exchange | Fe-enterobactin <=> | extracellular space | - | - | -
EX_fol_e: EX fol LPAREN e RPAREN | Folate <=> | extracellular space | - | - | -
EX_fru_e: D-Fructose exchange | D-Fructose <=> | extracellular space | - | - | -
EX_fum_e: Fumarate exchange | Fumarate <=> | extracellular space | - | - | -
EX_g3pg_e: Glycerophosphoglycerol exchange | Glycerophosphoglycerol <=> | extracellular space | - | - | -
EX_gal_bD_e: Beta D-Galactose exchange | Beta D-Galactose <=> | extracellular space | - | - | -
EX_gam_e: D-Glucosamine exchange | D-Glucosamine <=> | extracellular space | - | - | -
EX_glcur_e: D-Glucuronate exchange | D-Glucuronate <=> | extracellular space | - | - | -
EX_glyc3p_e: Glycerol 3-phosphate exchange | Glycerol 3-phosphate <=> | extracellular space | - | - | -
EX_glyald_e: D-Glyceraldehyde exchange | D-Glyceraldehyde <=> | extracellular space | - | - | -
EX_glyb_e: Glycine betaine exchange | Glycine betaine <=> | extracellular space | - | - | -
EX_glyclt_e: Glycolate exchange | Glycolate <=> | extracellular space | - | - | -
EX_glyc_e: Glycerol exchange | Glycerol <=> | extracellular space | - | - | -
EX_gua_e: Guanine exchange | Guanine <=> | extracellular space | - | - | -
EX_h2s_e: Hydrogen sulfide exchange | Hydrogen sulfide <=> | extracellular space | - | - | -
EX_pheme_e: Protoheme exchange | Protoheme <=> | extracellular space | - | - | -
EX_hexs_e: Hexanesulfonate exchange | Hexanesulfonate <=> | extracellular space | - | - | -
EX_his__L_e: L-Histidine exchange | L-Histidine <=> | extracellular space | - | - | -
EX_hxan_e: Hypoxanthine exchange | Hypoxanthine <=> | extracellular space | - | - | -
EX_taur_e: Taurine exchange | Taurine <=> | extracellular space | - | - | -
EX_ile__L_e: L-Isoleucine exchange | L-Isoleucine <=> | extracellular space | - | - | -
EX_inost_e: Myo-Inositol exchange | Myo-Inositol <=> | extracellular space | - | - | -
EX_istnt_e: Isethionate exchange | Isethionate <=> | extracellular space | - | - | -
EX_lac__L_e: L-Lactate exchange | L-Lactate <=> | extracellular space | - | - | -
EX_malthp_e: EX malthp LPAREN e RPAREN | Maltoheptaose <=> | extracellular space | - | - | -
EX_malthx_e: Maltohexaose exchange | Maltohexaose <=> | extracellular space | - | - | -
EX_maltpt_e: Maltopentaose exchange | Maltopentaose <=> | extracellular space | - | - | -
EX_maltttr_e: Maltotetraose exchange | Maltotetraose <=> | extracellular space | - | - | -
EX_man_e: D-Mannose exchange | D-Mannose <=> | extracellular space | - | - | -
EX_melib_e: Melibiose exchange | Melibiose <=> | extracellular space | - | - | -
EX_met__L_e: L-Methionine exchange | L-Methionine <=> | extracellular space | - | - | -
EX_metox_e: L Methionine S oxide exchange | L Methionine S oxide <=> | extracellular space | - | - | -
EX_mobd_e: Molybdate exchange | Molybdate <=> | extracellular space | - | - | -
EX_mso3_e: Methanesulfonate exchange | Methanesulfonate <=> | extracellular space | - | - | -
EX_n2o_e: Nitrous oxide exchange | Nitrous oxide <=> | extracellular space | - | - | -
EX_nac_e: Nicotinate exchange | Nicotinate <=> | extracellular space | - | - | -
EX_ncam_e: Nicotinamide exchange | Nicotinamide <=> | extracellular space | - | - | -
EX_no2_e: Nitrite exchange | Nitrite <=> | extracellular space | - | - | -
EX_no3_e: Nitrate exchange | Nitrate <=> | extracellular space | - | - | -
EX_no_e: Nitric oxide exchange | Nitric oxide <=> | extracellular space | - | - | -
EX_octa_e: Octanoate (n-C8:0) exchange | Octanoate (n-C8:0) <=> | extracellular space | - | - | -
EX_pdima_e: EX pdima LPAREN e RPAREN | Phthiocerol dimycocerosate A (Mtb) <=> | extracellular space | - | - | -
EX_ppa_e: Propionate exchange | Propionate (n-C3:0) <=> | extracellular space | - | - | -
EX_progly_e: L-Prolinylglycine exchange | L-Prolinylglycine <=> | extracellular space | - | - | -
EX_pser__L_e: O-Phospho-L-serine exchange | O-Phospho-L-serine <=> | extracellular space | - | - | -
EX_ptrc_e: Putrescine exchange | Putrescine <=> | extracellular space | - | - | -
EX_so4_e: Sulfate exchange | Sulfate <=> | extracellular space | - | - | -
EX_trp__L_e: L-Tryptophan exchange | L-Tryptophan <=> | extracellular space | - | - | -
EX_tyr__L_e: L-Tyrosine exchange | L-Tyrosine <=> | extracellular space | - | - | -
EX_val__L_e: L-Valine exchange | L-Valine <=> | extracellular space | - | - | -
EX_raffin_e: Raffinose exchange | Raffinose <=> | extracellular space | - | - | -
EX_spmd_e: Spermidine exchange | Spermidine <=> | extracellular space | - | - | -
EX_urea_e: Urea exchange | Urea <=> | extracellular space | - | - | -
EX_rib__D_e: D-Ribose exchange | D-Ribose <=> | extracellular space | - | - | -
EX_salchs4fe_e: Salmochelin S4 Fe III exchange | Salmochelin-S4-Fe-III <=> | extracellular space | - | - | -
EX_salchs4_e: Salmochelin S4 exchange | Salmochelin-S4 <=> | extracellular space | - | - | -
EX_sbt__D_e: D-Sorbitol exchange | D-Sorbitol <=> | extracellular space | - | - | -
EX_skm_e: Shikimate exchange | Shikimate <=> | extracellular space | - | - | -
EX_so3_e: Sulfite exchange | Sulfite <=> | extracellular space | - | - | -
EX_s_e: EX s LPAREN e RPAREN | Sulfur <=> | extracellular space | - | - | -
EX_sucr_e: Sucrose exchange | Sucrose <=> | extracellular space | - | - | -
EX_sula_e: Sulfoacetate exchange | Sulfoacetate <=> | extracellular space | - | - | -
EX_tre_e: Trehalose exchange | Trehalose <=> | extracellular space | - | - | -
EX_tsul_e: Thiosulfate exchange | Thiosulfate <=> | extracellular space | - | - | -
EX_ura_e: Uracil exchange | Uracil <=> | extracellular space | - | - | -
EX_xtsn_e: Xanthosine exchange | Xanthosine <=> | extracellular space | - | - | -
ATPM: ATP maintenance requirement | ATP + H2O => ADP + H+ + Phosphate | cytosol | 3.6.1.15, 3.6.1.3, 3.6.1.5 | none (spontaneous) | -
ACOAD1: Acyl-CoA dehydrogenase (butanoyl-CoA) | Crotonoyl-CoA + H+ + Nicotinamide adenine dinucleotide - reduced => Butanoyl-CoA + Nicotinamide adenine dinucleotide | cytosol | 1.3.1.44, 1.3.1.9, 1.3.99.2 | PROKKA_01070 | -
ACOAD1f: Acyl-CoA dehydrogenase (butanoyl-CoA) | Butanoyl-CoA + Flavin adenine dinucleotide oxidized <=> Crotonoyl-CoA + Flavin adenine dinucleotide reduced | cytosol | 1.3.3.6, 1.3.8.1, 1.3.8.7 | PROKKA_01070 | -
ACOAD2: Acyl-CoA dehydrogenase (hexanoyl-CoA) | H+ + Trans-Hex-2-enoyl-CoA + Nicotinamide adenine dinucleotide - reduced => Hexanoyl-CoA (n-C6:0CoA) + Nicotinamide adenine dinucleotide | cytosol | 1.3.1.44 | PROKKA_01070 | -
ACOAD2f: Acyl-CoA dehydrogenase (hexanoyl-CoA) | Flavin adenine dinucleotide oxidized + Hexanoyl-CoA (n-C6:0CoA) <=> Flavin adenine dinucleotide reduced + Trans-Hex-2-enoyl-CoA | cytosol | 1.3.99.3 | PROKKA_01070 | -
FACOAE60: Fatty-acid-CoA thioesterase (hexanoate) | H2O + Hexanoyl-CoA (n-C6:0CoA) => Coenzyme A + H+ + Hexanoate (n-C6:0) | cytosol | - | PROKKA_01456 | -
GDPMNP: GDP-mannose phyrophosphatase | GDP-D-mannose + H2O => GMP + 2 H+ + D-Mannose 1-phosphate | cytosol | 3.6.1.-, 3.6.1.21 | - | -
MAN1PT2: Mannose-1-phosphate guanylyltransferase (GDP) | GDP + H+ + D-Mannose 1-phosphate => GDP-D-mannose + Phosphate | cytosol | 2.7.7.22 | PROKKA_00236 | -
PMANM: Phosphomannomutase | D-Mannose 1-phosphate <=> D-Mannose 6-phosphate | cytosol | 5.4.2.8 | PROKKA_00758 or PROKKA_01707 | -
MN6PP: Mannose 6-phosphate phosphatase | H2O + D-Mannose 6-phosphate => D-Mannose + Phosphate | cytosol | - | PROKKA_00218 or PROKKA_01684 | -
HEX4: Hexokinase (D-mannose:ATP) | ATP + D-Mannose => ADP + H+ + D-Mannose 6-phosphate | cytosol | 2.7.1.1, 2.7.1.7 | - | -
TDPDRR: DTDP-4-dehydrorhamnose reductase | DTDP-4-dehydro-6-deoxy-L-mannose + H+ + Nicotinamide adenine dinucleotide phosphate - reduced => DTDP-L-rhamnose + Nicotinamide adenine dinucleotide phosphate | cytosol | 1.1.1.133 | - | -
TDPDRRr: DTDP-4-dehydrorhamnose reductase | DTDP-L-rhamnose + Nicotinamide adenine dinucleotide phosphate <=> DTDP-4-dehydro-6-deoxy-L-mannose + H+ + Nicotinamide adenine dinucleotide phosphate - reduced | cytosol | - | PROKKA_00156 | -